2-Hydroxy-8-methylchromene-2-carboxylate (cpd09788) in ModelSEED biochemistry

formula C11H9O4, charge -1, mass 205.0; SMILES Cc1cccc2c1OC(O)(C(=O)[O-])C=C2; InChIKey NDNLINRFIZVPBU-UHFFFAOYSA-M

KEGG C14085

Formed in:
- O2 + 1,2-Dihydroxy-8-methylnaphthalene => H+ + 2-Hydroxy-8-methylchromene-2-carboxylate (rxn04720, EC 1.13.-.-)
- 2-Hydroxy-3-methylbenzalpyruvate => 2-Hydroxy-8-methylchromene-2-carboxylate (rxn04721, EC 5.3.99.-)